Pathway figure: Pathway and temporal expressional patterns of oil accumulation
Paper: Transcriptome analysis of metabolic pathways associated with oil accumulation in developing seed kernels of Styrax tonkinensis, a woody biodiesel species. Qikui Wu, et al. BMC Plant Biol. 2020;20:121. PMC7079523, F8
Candidate Homo sapiens genes, from OCR of the figure and alias matching: PC, PDC, LPA

Caption: Overview of the pathway and temporal expressional patterns of oil accumulation. Icons accompanying enzymes show the expression trends of associated unigenes. Abbreviations: PDC, pyruvate dehydrogenase complex; ACC, acetyl-CoA carboxylase; MAT, malonyl-CoA-ACP transacylase; KASI, 3-oxoacyl-ACP synthase I; KASII, 3- ketoacyl-ACP synthase II; KASIII, 3-ketoacyl-ACP synthase III; KAR, 3-ketoacy-ACP reductase; HAD, 3-hydroxyacyl-ACP dehydratase; EAR, enoyl-ACP reductase I; SAD, stearoyl-ACP desaturase; FATA, acyl-ACP thioesterase A; FATB, acyl-ACP thioesterase B; ACSL, long-chain acyl-CoA synthetases; LPCAT, lysophosphatidylcholine acyltransferase; FAD2, fatty acid desaturase 2; PLA2, phospholipase A2; GK, glycerol kinase; GPAT, sn-G3P acyltransferase; LPAT, lysophosphatidyl acyltransferase; PAP, phosphatidic acid phosphohydrolases; DGAT, acyl-CoA: DAG acyltransferase; PDAT, phospholipid: diacylglycerol acyltransferase
